Pathway figure: Molecular mechanisms of inhibited and activated canonical Wnt/Beta-catenin signaling pathway
Paper: Unraveling Cancer’s Wnt Signaling: Dynamic Control through Protein Kinase Regulation. Deniz Tümen, et al. Cancers (Basel). 2024 Aug;16(15). PMC11312265, F1
Possible Homo sapiens genes, matched automatically to the figure's text: LRP5, LRP6, CTNNB1, APC, BTRCP1

Caption: Molecular mechanisms of inhibited and activated canonical Wnt/β-catenin signaling pathway. In the absence of Wnt ligands, LRP5/6 and Frizzled receptors remain spatially separated. The “destruction complex” consisting of Axin, APC, GSK3β, and CK1α phosphorylates β-catenin and marks it for β-TrCP1/2-dependent ubiquitination and neddylation for subsequent proteasomal degradation. Upon Wnt ligand binding to Frizzled, LRP5/6 and Frizzled receptors interact and subsequently recruit Dishevelled, which in turn recruits GSK3β and Axin and favors their phosphorylation. In the absence of active GSK3β and Axin, the “destruction complex” cannot form. β-catenin is stabilized and diffuses into the nucleus, where it interacts with TCF/LEF and induces transcriptional activation of downstream genes. This illustration was created with BioRender.com (accessed on 24 July 2024)
